Organism: Homo sapiens

Regulation collected from pathway and interaction resources:
1. Binding partners, no direction known: POLR2A [HINT, HPRD; PMID 12565871, 26496610]

Intercellular roles and location: intracellular

Target: PCIF1
Identifier: Q9H4Z3
Protein name: mRNA (2'-O-methyladenosine-N(6)-)-methyltransferase